sulfolactate degradation II (MetaCyc pathway)

4 reactions in ModelSEED biochemistry, ordered through shared intermediates.

1. Phosphate + Acetyl-CoA <=> CoA + Acetylphosphate
  acetyl-CoA:phosphate acetyltransferase, rxn00173; EC 2.3.1.8; dG'0 2.9 +/- 0.2 kcal/mol (openTECR)
2. Acceptor + RS-3-Sulfolactate <=> 3-Sulfopyruvate + Donor-H2
  sulfolactate dehydrogenase, rxn22089; EC 1.1.1.-
3. H+ + 3-Sulfopyruvate => CO2 + Sulfoacetaldehyde
  sulfopyruvate carboxy-lyase, rxn04026; EC 4.1.1.79
4. Phosphate + Sulfoacetaldehyde => Sulfite + Acetylphosphate
  acetyl-phosphate:sulfite S-acetyltransferase (acyl-phosphate hydrolysing, 2-oxoethyl-forming), rxn03923; EC 2.3.3.15

Classes: Sulfolactate Degradation; Sulfur Compound Metabolism; Inorganic Nutrient Metabolism; Degradation/Utilization/Assimilation

Contained in: superpathway of sulfolactate degradation

Contains: sulfoacetaldehyde degradation I